TDG (thymine-DNA glycosylase)
Signalling relations curated in SPIKE. Organism: Homo sapiens.

- Member of: DNA glycosylases (family)
- Upstream: MIR29C inhibits (-) TDG [Sengupta 2008, PMID 18390668]
- Upstream: EP300 activates (+) TDG by acetylation [Tini 2002, PMID 11864601]
- Upstream: XPC-HRAD23B activates (+) TDG by physical interaction [Shimizu 2003, PMID 12505994]
- Upstream: CREBBP activates (+) TDG by acetylation. TDG acetylation state might regulates switching from its function in transcription to its fuction in repair. In the acetylated state TDG is released from the complex with crebbp and the result is increased in transcription by the crebbp transcription facor. [Kovtun 2007, PMID 17129768]
- Upstream: SUMO1 inhibits (-) the regulation of AP by TDG, acting on TDG. SUMO-1 can specifically interact with dsDNA in a sequence-independent fashion. SUMO-1 binding to DNA can compete with other protein-DNA interactions at the example of the regulatory domain of Thymine-DNA Glycosylase [Eilebrecht 2010, PMID 20504299]
- Upstream: DNMT3A activates (+) TDG by physical interaction [Li 2007, PMID 17175537]
- Upstream: UBE2I inhibits (-) TDG by sumoylation [Smet-Nocca 2008, PMID 18512959] [Knipscheer 2008, PMID 18691969]
- Downstream: TDG activates (+) APEX1 by physical interaction [Tini 2002, PMID 11864601]
- Downstream: TDG activates (+) AR by physical interaction [Kovtun 2007, PMID 17129768]
- Downstream: TDG activates (+) PGR by physical interaction [Kovtun 2007, PMID 17129768]
- Downstream: TDG activates (+) NR3C1 by physical interaction [Kovtun 2007, PMID 17129768]
- Downstream: TDG activates (+) NKX2-1 by physical interaction [Kovtun 2007, PMID 17129768]
- Downstream: TDG activates (+) ESR1 by physical interaction [Kovtun 2007, PMID 17129768]
- Downstream: TDG activates (+) AP by physical interaction [Wilkinson 2010, PMID 20462400]
- Downstream: TDG inhibits (-) DNMT3A by physical interaction [Li 2007, PMID 17175537]
- Interacts with: SUMO1 (IP) [PMID 16189514, 16763556]; PML (IP) [PMID 16189514]; EP300 (IP) [PMID 11864601]; DDX39B (Y2H) [PMID 17145710]; SKIL (Y2H) [PMID 15231748]; SNIP1 (Y2H) [PMID 15231748]; SMAD4 (Y2H) [PMID 15231748]; THRA (IP) [PMID 16189514]; RARA [PMID 12874288]; RAD23B (IP) [PMID 16713569]; XPC-HRAD23B (Y2H) [PMID 12505994]